Reaction: L-Lysine <-> D-Lysine (SABIO-RK)

Bacillus subtilis: amino-acid racemase (EC 5.1.1.10), racX (P32960). Source: Identification and characterization of novel broad-spectrum amino acid racemases from Escherichia coli and Bacillus subtilis (PMID 28894939).
  - L-Lysine => D-Lysine
  - D-Lysine => L-Lysine
Thermotoga maritima: lysine racemase (EC 5.1.1.5), dapF (Q9X1L0). Source: Elucidation of the d-lysine biosynthetic pathway in the hyperthermophile Thermotoga maritima (PMID 30548096).
  - L-Lysine => D-Lysine; rate law Michaelis-Menten; recombinant; 90 °C; concentration(unknown compound) 0.067 mg/ml, kcat/Km(L-Lysine) 17 ± 0.2 M^-1 s^-1, concentration(L-Lysine) 0.1 to 0.7 M, kcat 10.1 ± 0.7 s^-1, Keq 0.94, Vmax 0.00034 ± 2e-05 mol s^-1 g^-1, Km(L-Lysine) 0.594 ± 0.033 M
  - D-Lysine => L-Lysine; rate law Michaelis-Menten; recombinant; 90 °C; Vmax 0.00037 ± 1e-05 mol s^-1 g^-1, concentration(unknown compound) 0.067 mg/ml, Km(D-Lysine) 0.619 ± 0.051 M, kcat/Km(D-Lysine) 18.1 ± 1.3 M^-1 s^-1, kcat 11.2 ± 0.3 s^-1, concentration(D-Lysine) 0.1 to 0.7 M
Thermotoga maritima: lysine racemase (EC 5.1.1.5), TM_1597 (Q9X1T3). Source: Elucidation of the d-lysine biosynthetic pathway in the hyperthermophile Thermotoga maritima (PMID 30548096).
  - L-Lysine => D-Lysine; cofactor Pyridoxal phosphate; rate law Michaelis-Menten; recombinant; 90 °C; kcat/Km(L-Lysine) 3.25e+05 ± 1.4e+04 M^-1 s^-1, Keq 0.86, Vmax 0.0169 ± 0.0021 mol s^-1 g^-1, concentration(unknown compound) 0.00067 mg/ml, Km(L-Lysine) 0.00214 ± 0.00033 M, concentration(L-Lysine) 0.0004 to 0.004 M, kcat 693 ± 85 s^-1, concentration(Pyridoxal phosphate) 5e-05 M
  - D-Lysine => L-Lysine; cofactor Pyridoxal phosphate; rate law Michaelis-Menten; recombinant; 90 °C; Vmax 0.0163 ± 0.0009 mol s^-1 g^-1, kcat/Km(D-Lysine) 3.8e+05 ± 2.3e+04 M^-1 s^-1, kcat 669 ± 38 s^-1, Km(D-Lysine) 0.00177 ± 0.00015 M, concentration(Pyridoxal phosphate) 5e-05 M, concentration(D-Lysine) 0.0004 to 0.004 M, concentration(unknown compound) 0.00067 mg/ml